Pathway figure: Schematic pathway diagram of glycolytic, shikimate, phenylpropanoid and flavonoid biosynthesis
Paper: The Regulation of Plant Secondary Metabolism in Response to Abiotic Stress: Interactions Between Heat Shock and Elevated CO2 . Nichola Austen, et al. Front Plant Sci. 2019;10:1463. PMC6868642, F5
Candidate Homo sapiens genes, from OCR of the figure and alias matching: PAEP

Caption: Schematic pathway diagram of glycolytic, shikimate, phenylpropanoid and flavonoid biosynthesis. The tables show abundance of the metabolites calculated from the % total ion count for data from MALDI-ToF analysis (polar phase analysed in negative ionisation mode). * indicates statistically significant changes in % differences of the total ion count relative to treatment. The % bar scale shows increase or decrease in abundance of %TIC. Red boxes around specific secondary metabolites indicate identification using tandem MS against an analytical standard. Each point in the table for each metabolite represents a pooled replicate per plant across the four treatments.
